Complement pathway
Organism: Homo sapiens
Source: UniProt keyword, keyword

Members (30):
- 2, C1QA, C1QB, C1QBP, C1QC, C1R, C1RL, C1S, C2, C3, C4A, C4B, C4BPA, C4BPB, C5, C6, C7, C8A, C8B, C8G, C9, CD46, CD55, CFI, CLU, CR1, CR2, MASP2, MBL2, SUSD4